A drug

[Properties]
* Formula: C33H40N2O9
* Exact mass: 608.2734
* Mol weight: 608.68

[Efficacy]
* Antihypertensive

[Class]
* Cardiovascular agent
* DG01738  Centrally-acting antiadrenergic
* DG01737  Rauwolfia alkaloid

This drug is Methoserpidine (INN).
KEGG drug D07166

[Classification]
* Anatomical Therapeutic Chemical (ATC) classification > C CARDIOVASCULAR SYSTEM > C02 ANTIHYPERTENSIVES > C02A ANTIADRENERGIC AGENTS, CENTRALLY ACTING > C02AA Rauwolfia alkaloids > C02AA06 Methoserpidine
* Drug groups > Cardiovascular agent > DG01738  Centrally-acting antiadrenergic > DG01737  Rauwolfia alkaloid

[Comment]
* Rauwolfia alkaloid
* Reserpine derivative
* ATC code: C02AA06

[Cross-references]
* CAS: 865-04-3
* PubChem: 51091505
* LigandBox: D07166
* NIKKAJI: J62.781J
